Caption: Schematic illustrating the differential role of caveoli in the physiological response of TM and SC cells to mechanical stress. (A) Illustration of the conventional outflow pathway. (Left) Low magnification showing lens, cornea, iridocorneal angle and direction of aqueous humor flow (blue arrows). (Right) Higher magnification depicting Schlemm’s canal (SC), trabecular meshwork (TM) and juxtacanicular tissue (JCT) with a preferential pathway for aqueous humor flow (blue arrows). (B) Flow diagram demonstrating the proposed status of Rho GTPase (in TM) and eNOS (in SC) before and after mechanical stress in three different types of mice: WT, endothelial CAV1 KO (Cav1ΔEC), and global CAV1 KO, and the resultant effect on nitric oxide (NO) production or cellular contraction.
Paper: The vital role for nitric oxide in intraocular pressure homeostasis. Ester Reina-Torres, et al. Prog Retin Eye Res. ;83:100922-100922. PMC8160027, F6
Pathway figure: Vital role for nitric oxide in intraocular pressure homeostasis
